MNXR203139: reaction in the MetaNetX namespace

Reaction: reduced [NADPH--hemoprotein reductase] + 4beta-carboxyl motiol + O2 = oxidized [NADPH--hemoprotein reductase] + 2alpha-hydroxyl, 4beta-carboxyl motiol + H2O
Not balanced or not checked.
Compounds:
- reduced [NADPH--hemoprotein reductase] (MNXM1090405; rheaG:11964)
- 4beta-carboxyl motiol (MNXM1411690; chebi:231459), C30H47O3, charge -1, SMILES CC(C)[C@H]1CC[C@@H]2[C@]1(C)CC[C@]1(C)C3=CC[C@@H]4[C@](C)(CC[C@H](O)[C@@]4(C)C(=O)[O-])[C@H]3CC[C@@]21C
- O2 (MNXM735438; chebi:15379), O2, charge 0, SMILES O=O
- oxidized [NADPH--hemoprotein reductase] (MNXM1090406; rheaG:11965)
- 2alpha-hydroxyl, 4beta-carboxyl motiol (MNXM1411691; chebi:231460), C30H47O4, charge -1, SMILES CC(C)[C@H]1CC[C@@H]2[C@]1(C)CC[C@]1(C)C3=CC[C@@H]4[C@](C)(C[C@@H](O)[C@H](O)[C@@]4(C)C(=O)[O-])[C@H]3CC[C@@]21C
- H2O (WATER; mnx:WATER), H2O, charge 0, SMILES [H]O[H]

The same reaction in each source database:
- Rhea 80223: 4beta-carboxyl motiol + reduced [NADPH--hemoprotein reductase] + O2 = 2alpha-hydroxyl, 4beta-carboxyl motiol + oxidized [NADPH--hemoprotein reductase] + H2O + H(+)
